DHH (desert hedgehog)
Signalling relations curated in SPIKE. Organism: Homo sapiens.

- Downstream: DHH inhibits (-) PTCH1 by physical interaction [Stecca 2010, PMID 20083481]
- Interacts with: PTCH1 [PMID 9811851]; PTCH2 [PMID 11331587]